Cisplatin (part 2 of 34)
Homo sapiens, Comparative Toxicogenomics Database, MeSH D002945

- P2RY11, P4HA3, PACS1, PALD1, PARD3B, PARD6A, PAWR, PCDH1, PCDHA12, PCDHGA7, PCDHGC3, PCF11, PCNT, PCP2, PCSK6, PDE10A, PDE11A, PDE1C, PDE3A, PDE4D, PDE5A, PDE7B, PDGFD, PDIA2, PDK4, PDZK1IP1, PELI2, PER1, PER3, PGLYRP1, PGM2L1, PGRMC2, PHF19, PHF21B, PHLDB1, PHLDB2, PHLPP1, PHOSPHO2, PIBF1, PIERCE1, PIH1D2, PIM1, PITPNM2, PITPNM3, PITX1, PKD1L2, PKIG, PKN3, PKP2, PLA2G4A, PLAC8L1, PLAUR, PLCB4, PLEC, PLEKHA6, PLEKHA7, PLEKHG2, PLEKHH2, PLEKHH3, PLEKHO1, PLOD2, PLPP3, PLXNA2, PLXND1, PMEPA1, PMF1-BGLAP, PMP22, PNKP, POLA1, POLK, POU6F1, PPAN, PPAN-P2RY11, PPFIBP2, PPL, PPM1B, PPM1L, PPP1R13B, PPP1R14B, PPP1R16A, PPP1R3B, PPP1R3F, PPP1R9A, PPP3CC, PRC1, PRDM11, PREX1, PRICKLE2, PRKAA2, PRKACB, PRKAR1B, PRKAR2B, PRKD1, PROB1, PROZ, PRPF38B, PRR4, PSMD12, PSORS1C2, PTBP2, PTCD1, PTCH1, PTCHD4, PTGER4, PTGES3, PTPN21, PTPRF, PTPRG, PTPRN2, PTX3, PURA, PWWP2B, PXDC1, PYGM, QPCT, QRICH2, QSOX1, QTMAN, RAB11FIP3, RAB30, RAB32, RAB3IL1, RAB43, RAD51B, RAD51L3-RFFL, RAD54B, RAET1E-AS1, RALGPS1, RALGPS2, RAP1B, RAP1GAP2, RAP1GDS1, RASA4, RASEF, RASGRF2, RASGRP1, RASGRP3, RASSF8, RBCK1, RBIS, RBM10, RBM12B-AS1, RBM24, RBM7, RBMS3, RBMX, RBP4, RBPMS-AS1, RECQL4, RELL2 (PMID 27392435)
- RESF1, RFLNB, RFX2, RFXAP, RGS11, RGS7, RGS9, RHBDD3, RHOBTB3, RIF1, RIMKLB, RIMOC1, RIMS4, RIPK2, RLF, RLN2, RNASEH2B, RNF138, RNLS, ROCK2, ROS1, RPS6KA2, RPS6KA3, RPTOR, RREB1, RRN3P1, RSPH6A, RSPH9, RSPO3, RTN2, RTN4R, RTN4RL2, RUNX2, RXFP4, RYBP, SACS, SAMD14, SAMD15, SAMD4A, SAMD9, SAMD9L, SARM1, SART1, SASS6, SATB2, SBSN, SCAF1, SCARA3, SCARNA12, SCARNA17, SCARNA21, SCG2, SCG5, SCLT1, SCLY, SCN9A, SCT, SDF2L1, SDK1, SEC61B, SELENOO, SELPLG, SEMA3C, SEMA3E, SEMA6B, SENP3-EIF4A1, SENP7, SERP1, SERPINE3, SERPINF2, SERTAD3, SERTAD4, SERTAD4-AS1, SETBP1, SETD1B, SEZ6L2, SFRP1, SGCD, SGK3, SGMS2, SGPP1, SH2D3A, SH3PXD2A, SH3RF1, SHANK2, SHC2, SHCBP1, SHH, SHOX2, SIGIRR, SIGLEC16, SIM2, SKIL, SLC10A5, SLC16A4, SLC16A7, SLC16A8, SLC16A9, SLC19A3, SLC22A23, SLC22A3, SLC25A10, SLC25A24, SLC25A46, SLC26A2, SLC27A3, SLC2A13, SLC30A3, SLC30A7, SLC35F2, SLC35F3, SLC38A6, SLC43A1, SLC4A3, SLC4A7, SLC5A2, SLC6A12, SLC6A13, SLC6A15, SLC7A5P1, SLC7A5P2, SLC7A9, SLC8A2, SLC9A6, SLC9D1, SLCO1B3, SLCO1B7, SLCO3A1, SLF1, SLIT3, SLN, SLPI, SMAD6, SMAD7, SMARCA4, SMC2, SMC4, SMC5, SMCHD1, SMCR5, SMG1P5, SMG1P7, SMG7-AS1, SMIM22, SMIM5, SMKR1, SMNDC1, SNAP25, SNAP91, SNAPC1 (PMID 27392435)
- SND1, SNHG6, SNORA40, SNORA71A, SNORD104, SNORD139, SNORD32A, SNORD35A, SNORD68, SNORD76, SNORD89, SNRNP70, SNTA1, SNTB1, SNURF, SNX29, SNX3, SOBP, SOCS2, SOCS6, SORBS3, SOX13, SOX4, SOX9, SPACA4, SPACA6, SPAG16, SPAG9, SPARC, SPATA17, SPATA2L, SPATA33, SPDL1, SPDYA, SPEF1, SPEG, SPHK1, SPIN2B, SPOCD1, SPOCK1, SPOCK2, SPRED1, SPRED3, SPRY2, SPTAN1, SPTBN1, SPTBN2, SPTBN5, SPX, SRP9, SRPX2, SRRM3, SRSF12, SSR3, SSX2IP, ST20-AS1, ST3GAL1, ST3GAL3, ST6GALNAC3, ST6GALNAC6, STAC, STAG1, STARD13, STARD7-AS1, STIMATE-MUSTN1, STK11IP, STK17B, STK38L, STS, STX11, STX1A, SULT2B1, SUPT3H, SURF6, SUV39H1, SUV39H2, SVEP1, SYCP3, SYDE1, SYDE2, SYNE1, SYP, TACC2, TAF1D, TAFA5, TAGLN, TAPT1, TAS1R3, TAS2R10, TASOR, TBC1D19, TBC1D32, TCAP, TCF4, TCF7L1, TCIM, TCTN2, TEAD4, TECPR1, TEKTIP1, TELO2, TEN1-CDK3, TENM3, TESC, TEX22, TFAP2E, TFPI, TFPI2, TG, TGFB1I1, TGFB2, TGFBR1, THAP2, THBD, THSD4, TIAM2, TIGD4, TIGD5, TIMD4, TIMM44, TJP2, TLCD4, TLE1, TLE2, TLE3, TLN2, TM4SF4, TM6SF1, TMED5, TMED6, TMED7, TMED7-TICAM2, TMEM123, TMEM184A, TMEM190, TMEM198, TMEM217, TMEM238, TMEM266, TMEM269, TMEM88, TNC, TNFAIP6, TNFRSF11A, TNFRSF12A, TNFRSF19, TNFRSF21, TNFRSF6B, TNIK, CNOT12 (PMID 27392435)
- TNNC2, TNNT1, TNS1, TOMM40, TOX3, TP63, TPD52, TPK1, TPM1, TPM2, TPM4, TPPP3, TPRKB, TRAF2, TRIB1, TRIO, TRMT13, TRMT61A, TSC22D1-AS1, TSC22D2, TSHZ1, TSHZ3, TSPAN2, TSSC4, TSSK2, TSSK6, TSTD3P, TTC28, TTC7B, TTC9, TTLL11, TUBA1A, TUBA4A, TUBB2B, TUFT1, TULP4, TWIST1, TXNRD2, TYRO3, UBA6, UBAP1L, UBE2C, UBL3, UBXN2B, UCP3, UGT2A3, UGT8, UHRF1, ULK4, UNC5CL, UPP1, UQCRHL, URGCP-MRPS24, USP1, USP12, USP2, USP24, USP25, USP36, USP3-AS1, USP53, UTP23, UTRN, UXT-AS1, VAMP4, VAX2, VCPKMT, VGF, VIM, VIP, VN1R1, VPS13B, VPS9D1, VSTM1, WASF3, WASH2P, WASHC4, WDPCP, WDR62, WDR90, WFIKKN1, WHAMM, WHAMMP3, WIPF1, WNT3, WNT5B, WTIP, WWC3, XRN1, XXYLT1, XYLT1, YAF2, YEATS4, YY1P2, ZBED3, ZBTB10, ZBTB20, ZC2HC1A, ZC3H12B, ZC3H18, ZC3H4, ZCCHC2, ZDHHC1, ZDHHC2, ZDHHC23, ZEB2, ZFAND2B, ZFAT-AS1, ZFHX3, ZFHX4, ZFP28, ZFP30, ZFP37, ZFP91-CNTF, ZHX2, ZIC2, ZMAT4, ZMYM1, ZNF107, ZNF117, ZNF138, ZNF177, ZNF214, ZNF22, ZNF254, ZNF264, ZNF354B, ZNF432, ZNF438, ZNF462, ZNF467, ZNF469, ZNF496, ZNF503, ZNF518A, ZNF529, ZNF542P, ZNF543, ZNF570, ZNF571, ZNF583, ZNF606, ZNF608, ZNF628, ZNF644, ZNF653, ZNF670, ZNF675, ZNF678, ZNF697 (PMID 27392435)
- ZNF704, ZNF775, ZNF787, ZNF800, ZNF853, ZNF92, ZNG1E, ZNHIT2, ZNRF2P1, ZRANB3, ZSCAN31, ZSWIM5, ZYX, ZZEF1 (PMID 27392435)
- ABCC9, ABCD1, ABLIM1, ABTB3, ACTB, COQ8A, ADNP, AFF1, AFF2, AGAP6, AGO1, AHDC1, AHNAK, AKAP11, AKIRIN2, ALG14, ALG3, ALS2, AMER1, ANKRD13B, ANKRD33B, ANKS1A, ANO10, ANO7, ANP32A, ANPEP, AP2A2, APEX1, APOOL, AQP11, AREL1, ARF1, ARHGAP1, ARHGAP15, ARHGAP17, ARHGAP23, ARHGDIB, ARID1A, ARID2, ARK2C, ARL1, ARL6IP1, ARRDC1, ASIC1, ASPM, ASTN2, ASXL2, ATG2B, ATIC, ATP11A, ATP13A1, ATP5F1D, ATP6V1E2, ATP8B3, ATR, ATXN2, ATXN2L, ATXN7L1, AVPR2, AZU1, B3GNT7, B4GALT5, BANK1, BAZ2A, BBS9, BCAS3, BICRAL, BIRC6, BOD1L1, BPNT2, BPTF, BABAM2, BUB1, PRMT2IP, C1GALT1C1, CABLES2, CALR, CAMKK2, CBL, CBLL1, CBX6, CCDC6, CCDC86, CCNB1, CCND2, CCNF, CCT6A, CD47, CDC20, CDK12, CDK2AP2, CDV3, CEL, CELF1, CELF2, CENPE, CEP350, CHD6, CHD7, CHERP, CHID1, CHORDC1, CIC, CILK1, CITED2, CIZ1, CKAP5, CKS2, CLASRP, CLC, CLUH, CNNM2, COG6, COG7, COL23A1, COPB2, CRAMP1, CREBBP, CRTC2, CS, CSF3R, CTSS, CUX1, CYB5R3, CYFIP2, DACH1, DDN, DDX10, DDX21, DDX3X, DDX51, DEPDC1, DEPTOR, DHCR24, DHX37, DHX57, DIAPH1, DICER1, DIS3L2, DNAJC16, DOCK8, DPH2, DPH6, DTD1, DUSP7, DYNC1H1, EARS2, EBLN3P, EBNA1BP2, EBPL (PMID 27594783)
- EIF1AX, EIF4E, EIF4G1, EIF5B, ELANE, ELMO1, EPN1, EPX, ERCC2, EVI5, EXOC6B, EZH1, FAM117B, FAM120A, FAM193A, FAM3C, RUMY2, RUMY4, FAM78A, SACK1D, TSLIG3A, FARSA, FASN, FBN2, FBRS, FBRSL1, FBXL18, FBXL20, FBXO41, FDFT1, FDXACB1, FGGY, FHL3, FMNL2, FNBP4, FOXK1, FOXO4, FOXRED2, FRYL, FUS, G6PC3, GALNT10, GAPT, GATA2, GATAD2A, GATAD2B, GATD1, GBE1, GBF1, GCN1, GEMIN5, GIGYF1, GK5, GNAQ, GNL3L, GNRH1, GOLGA3, GPATCH8, GRAMD4, GRINA, GSDMB, GSE1, GSK3B, GSPT1, GTPBP6, GYS1, H1-2, H1-3, H1-5, H2AC12, H2AC4, H2BC12, H2BC13, H2BC18, H2BC26, H2BC3, H2BP1, H3C3, H4C2, HCFC1, HEATR1, HECTD4, HELZ, HMBOX1, HMGA1, HMGCR, HNRNPA2B1, HNRNPH3, HNRNPUL1, HS3ST3B1, HSP90AA1, HSPA8, HTT, HUS1, HYOU1, ICE1, ICOSLG, IFT172, IGF1R, IGLL1, IKZF2, IKZF5, ILF3, INPP5E, INSIG1, INTS2, INTS9, IPO4, JMY, JRK, KAT6A, KCNAB2, KCNC4, KCNH2, KDM5B, SLC60A2, KIAA1958, KIF14, KLF16, KMT2A, KMT2C, KNSTRN, KPNA2, KPNA3, KRTCAP2, LARP1, LARP4B, LDHA, LDLR, LDLRAD3, LENG8, LIN7C, LINC00938, LINC01000, LPCAT2, LPO, LRMDA, LRRC41, LSM12, LSS, M6PR, MAB21L3, MACROD1, MALAT1, MAN1A1, MAN2A2, MAN2C1, MANF, MAP1S, MAP4 (PMID 27594783)
- MAPKBP1, MARF1, MARK2, MARS2, MAT2A, MAVS, MBNL3, MBTD1, MDM4, MDN1, MED12, MED14, MEGF6, MEN1, METTL23, MGLL, MGRN1, MICOS13, MIDN, MINAR1, MINK1, MKI67, MLC1, MLLT1, MLLT6, MLXIP, MMAA, MORF4L1, MPO, MRPL24, MRPL4, MSL2, MSRB3, MTMR4, MYADM, MYBBP1A, MYCBP2, MYO9A, MZB1, NBAS, NBEAL2, NUCLEOLIN, NCLN, NCOA6, NCOR1, NCR3LG1, NDRG3, NEFH, NKTR, NLK, NOL6, NOL9, NOMO3, NOP16, NOP2, NOTCH1, NRROS, NSD1, NSMF, NT5DC3, NUBPL, NUFIP2, NUP210, NUS1, NXF1, OSGEPL1, OTUD3, P2RX1, P2RY2, P2RY8, PABPC1, PDCD11, PDP2, PDPR, PEAK3, PEPD, PFAS, PGK1, PGM5P2, PHACTR4, PHF8, PI4KA, PIEZO1, PIF1, PIK3CD, PKD1P1, PLAGL2, PLCB2, PLD6, PLK1, PLPPR3, PMFBP1, PMS2P9, PNISR, PNO1, PNRC1, POLR1A, POLR2J3, POM121, PPA2, PPARGC1B, PPIB, PPP1R10, PPRC1, PRAM1, PRG2, PRKACA, PRKD2, PROK2, PRPF8, PRR11, PRR12, PRR14L, PRRC2A, PRRC2B, PRRC2C, PRSS12, PRTN3, PSME3, PSME4, PSRC1, PTBP1, PTPN23, PTTG1, PUS7, NECTIN1, PWP2, R3HDM1, RAB44, RAB5B, RAB7A, RABGAP1L, RAC2, RALGAPA2, RALGAPB, RALGDS, RAPGEF1, RASAL2, RBM19, RBM26, RBM3, RBSN, RC3H1, RCC2, RCOR1, RCSD1, RELA, REPIN1, RFX1, RICTOR (PMID 27594783)
- RNF169, RNF24, RNF26, RNF44, RPAP1, RPL32P3, RPLP1, RPRD2, RPS16, RPS6, RRBP1, RRP12, RRP15, RRS1, RSAD1, SAPCD2, SATB1, SBF2, SBNO1, SC5D, SCAF4, SCAMP1, SCARB1, SCD, SDHC, SDK2, SEC16A, SEC24A, SEC24B, SEC24C, SEC24D, SEC31A, SEC31B, SEC61A1, SEH1L, SELENON, SERBP1, SERINC5, SERPINB10, SERTAD2, SESN3, SETD1A, SETD5, SF1, SF3A1, SFPQ, SGO2, SHISA9, SHKBP1, SIK1, SIPA1L3, SKI, SLC17A9, SLC24A1, SLC25A25-AS1, SLC27A4, SLC29A1, SLC29A2, SLC35A4, SLC35B4, SLC39A10, SLC39A11, SLC6A6, SLC75A1, SLC7A1, SLC7A2, SLC7A5, SLMAP, SLX4, SMARCC1, SMG1, SMIM30, SMN2, SNAPC4, SNORD93, SNRNP200, SNRPD1, SNX27, SOX12, SPCS3, SPDYE7P, SPEN, SQLE, SRCAP, SRM, SRRM1, SRRM2, SSBP1, SSR1, ST6GAL1, STIP1, SUCLA2, SUN2, SYCP2L, TAF15, TAF1C, TAF4, TAF4B, TARBP1, TASOR2, TBC1D13, TBC1D5, TBKBP1, TBL3, TBXAS1, TCERG1, TENT4A, TENT5A, TENT5C, TFDP2, TFRC, THAP4, TLE4, TMEM131, TMEM131L, TMEM161B-DT, TMEM33, TNRC18, TOP2A, TP53I3, TPX2, TRAPPC9, TRERF1, TRIM44, TTC27, TUBB4B, TUBD1, TXNL1, UBASH3B, UBE2G1, UBE2K, UBE2N, UBE4B, UBR4, UCP2, UGDH-AS1, UNC13B, UNC13D, URB1, USF3, USP34, USP42, USP7, UTP20, UTP25, UVSSA, VARS1, VCPIP1, VDAC1, VPS13D (PMID 27594783)
- VPS53, WBP11, WDR26, WDR27, WDR3, WDR36, WDR4, WDR43, WDR46, WDR59, WIPF2, WIZ, WNK1, WRN, XPO4, XPO5, XPO6, XPR1, YBX3, YLPM1, ZBED4, ZBTB16, ZBTB42, ZBTB45, ZBTB7A, ZC3H13, ZDHHC9, ZFC3H1, ZFP36L2, ZKSCAN8, ZMAT3, ZNF142, ZNF275, ZNF335, ZNF37A, ZNF37BP, ZNF407, ZNF433, ZNF460, ZNF507, ZNF514, ZNF573, ZNF589, ZNF592, ZNF609, ZNF621, ZNF674-AS1, ZNF70, ZNF767P, ZNHIT6, ZRANB2-DT (PMID 27594783)
- ABR, ABTB2, ACACA, ADK, AKAP13, ANKRD11, ARHGAP22, ASAP2, ATG7, BCAR3, BLOC1S2, CCNY, CEMIP, CERS6, CHCHD3, CHST11, CLEC16A, CLIP2, CMIP, CMTM8, CNIH3, COL13A1, CWC27, CXCL8, DBNL, DCBLD2, DDIAS, DDIT3, DENND1A, DHRS2, DIAPH2, DOCK1, DTNA, DYM, ECE2, EEFSEC, EHBP1, EID2, EIF4G3, EIPR1, ELOVL6, EPHB2, ERRFI1, ETV6, EXOC6, EXT1, FAF1, FAM171A1, FAM20C, FAM78B, FANCC, FAR2, FARS2, FCHSD1, FHOD3, FLNB, FNDC3B, FOCAD, FRMD4A, FTO, FUT8, FYN, GFPT2, GLI3, GMDS, GNB1L, GPHN, GRK5, HDAC4, HERPUD1, HJURP, HMGA2, HPCAL1, HS3ST3A1, IGF2BP2, INPP5A, IRS1, KCNMA1, KDM4B, KHDRBS3, KLF6, LHFPL6, LIMK1, LPP, MAP3K5, MAP4K4, MAPKAP1, MECOM, MED27, MEIS2, MELK, MICU1, MNAT1, MOK, MPRIP, SEPTIN9, MTHFD1L, MYH10, NAV1, NAV2, NEDD4L, NFIB, NFIC, NHS, NUMB, OGFOD1, OSBPL10, PALM2AKAP2, PAPPA, PARN, PDSS2, PEAK1, PHLDA1, PRICKLE1, PRIM2, PRKCA, PSD3, PTK2, PTPRK, RAI14, RASA3, RBPMS, RFTN1, RGS4, RNF144A, RNGTT, ROR1, SCFD2, SEMA4D, SH3RF2, SIK3, SIPA1L1, SKAP2, SLC20A1, SLC25A13, SMAD3, SMYD3, SOWAHC, SRBD1, SRGAP1, SRGAP2, ST7, STK39, STX8, TANC1, TANC2, TBC1D22A, TBL1X, TBL1XR1, THADA (PMID 19561079)
- THBS1, TMEM200A, TNS3, TOX2, TPRN, TRRAP, TSPAN5, TSPAN9, TWIST2, TYW1, UACA, UBE2E2, USP32, YPEL3, ZDHHC14, ZFYVE9, ZMIZ1, ZMYND8 (PMID 19561079)
- AARS1, ABCG1, ACSL1, AIFM2, ANKRA2, ARHGEF10, ATOSA, BCAT1, BEND6, BRD2, CARS1, CCDC90B, CCNG2, CHSY1, COL4A1, CTDP1, CYP1A1, DDX17, DLGAP5, DLX1, DPYSL3, EBLN2, EFNA1, EIF3C, ELK4, ENOSF1, EP400, EPRS1, FAM162A, FAM167A, FBXO30, FECH, FLVCR2, FOSL2, FREM2, GALNT16, GCLC, GOLIM4, GPNMB, GPR87, HERC3, HSPA1B, IDS, ITFG2, KAT6B, KDM3A, LARS1, LTN1, MAN1A2, MAP3K8, ME1, MTDH, MXI1, NARS1, NEDD9, NIN, NQO1, NR3C1, NUAK1, OSGIN1, P4HA1, PANK1, PDE8A, PFKFB4, PIP5K1C, PMAIP1, POLR3F, PPIG, PPP4R2, PRDM1, PRKAB2, PYGL, RARA, RNF121, RO60, RRM2B, RSRC2, RUNX1, SLC12A8, SLC1A4, SLC6A9, SON, SORL1, SRD5A3, SULF2, TFAP2A, TIPARP, TMEM45A, TMEM45B, TMEM94, TPCN1, TSPAN12, WWC2, XBP1, YARS1, YTHDC2, ZNF561 (PMID 25596134)
- ATXN1, BLM, CCDC51, CDC25A, CDC6, CHAF1A, CHAF1B, COA7, CPT2, DDIT4, DUSP14, E2F1, FOXJ2, FZD1, GCH1, GRPEL1, HBP1, ID3, INTS15, ISG20L2, KIF20A, LHX2, LRRC47, MCM10, MPZL1, MRM2, MSH6, ORAI3, PALB2, PELO, PLEKHF1, PSMC3IP, PTP4A1, PUS3, RAD51C, RAP2B, RBM34, RFC1, RNF113A, RNF19B, SDC1, SDHAF1, SLBP, SLC1A5, TFEC, TIPIN, TMEM185B, TNFRSF10B, TNFSF9, TOP3A, TOR1A, TRIM26, TRIM32, TRIM38, UTP3, XPC, ZBED1, ZBTB24, ZFP36L1, ZNF200, ZNF202, ZNF232, ZNF337, ZNF45, ZNF544 (PMID 24211769)
- ALDH18A1, ALDOC, ATP9A, BCKDHB, CDKAL1, CENPV, CHCHD6, CLYBL, DFFB, DHCR7, KDM4C, MSMO1, MVD, PDK1, PECR, POLR3G, RSRC1, RTKN, SIL1, TARS1 (PMID 24280081)
- ARHGAP24, CDK1, E2F3, FCHSD2, FGD4, FGFR2, GPR39, HS6ST3, LYN, MAML2, MVB12B, PCDH7, PTPN14, RAB28, RIN2, SAP30, SYT1, TCF7L2, TMTC2, ZNRF3 (PMID 21603599)
- ACACB, ARPC4, BBOX1, EIF2AK2, EIF2AK4, EIF3A, FNBP1, HIF1A, PDPK1, PPARA, PRKAR1A, TSC1, TSC2 (PMID 25450742)
- ATG3, GLOD4, IGFBP5, KCNQ4, LSG1, NPRL2, PAIP1, PARD3, RUNX3, SLIT1, ZNF671 (PMID 20849824)
- ALDH1A1, APOC3, HSPA5, LTF, MYC, PDIA4, SPP1 (PMID 11099651)
- IGFBP3, KRT19, KRT4, TRAM1 (PMID 16061661)
- BCL2, BCL2L12, CASP9 (PMID 17404015)
- BNIP3, GAPDH, SLC2A1 (PMID 29690507)
- DPYD, TYMP, UMPS (PMID 16568373)
- ABCB6, ABCC2 (PMID 20737486)
- AKR1C2, SLC7A11 (PMID 26198647)
- ATP7A, ATP7B (PMID 38462020)
- BCL2L1, TP73 (PMID 21737676)
- BIRC5, NAIP (PMID 11911975)
- ESR2, FSHR (PMID 23956100)
- FAM117A, JARID2 (PMID 33770205)
- RGS10, RGS17 (PMID 21044322)
- ABCB1 (PMID 25987058)
- AKT1 (PMID 21266360)
- CDH1 (PMID 21618587)
- CDK6 (PMID 20195699)
- GPX4 (PMID 39353481)
- HMOX1 (PMID 37497868)
- IREB2 (PMID 33969609)
- KAT5 (PMID 21157427)
- MAD1L1 (PMID 21532991)
- MGMT (PMID 15809756)
- MIR376C (PMID 21224400)
- MIR622 (PMID 20145152)
- NANOG (PMID 23300844)
- SLC22A5 (PMID 19736245)
- SOCS1 (PMID 17374387)
- TERT (PMID 17923759)
- TNFSF13 (PMID 18423122)
- VEGFA (PMID 17498666)
- XIAP (PMID 16391810)

Cisplatin affects the expression of mRNA:
- A4GALT, AARS1, ABCG1, ABHD5, ABTB1, ACACA, ACAD11, ACAT2, ACCS, ACOT13, ACOX2, ACSF2, ACTA2, ADA, ADAM19, ADAMTS8, ADCK2, ADGRG1, ADGRG2, ADI1, ADM, ADM2, AFAP1L2, AGAP1, AHNAK, AHNAK2, AIG1, AIPL1, AK2, AK4, AKAP7, ALAD, ALDH1A3, ALS2, AMHR2, ANG, ANGPTL4, ANKDD1A, ANKMY2, ANKRD13C-DT, ANKRD24, ANOS1, ANXA1, AP1S2, AP3M2, APBA3, APH1B, APLNR, APOC1, ARHGAP9, ARHGEF2, ARHGEF6, ARL6IP5, ARL9, ARRB1, ARRDC2, ASGR1, ASMTL, ASS1, ASTN2, ATF3, ATF5, ATP11C, ATP1A2, ATP2B4, ATP5IF1, ATP6V1E2, ATXN3, AXL, AZIN2, B2M, B3GAT1, BACC1, BAG3, BAIAP2L1, BBS2, BBS9, BCAN, BCL6, BEST1, BGN, BHLHE40, BID, BLVRB, BNC2, BNIP3, BORA, BRINP1, BTG3, BUB1, BUB1B, C11orf96, C1orf53, C1orf54, C1QL4, C1QTNF6, C5, C6orf141, CA4, CABLES1, CACNB3, CACNG6, CAMK2N1, CAMLG, CAMTA1, CAND2, CAPN11, CASTOR1, CBR4, CCDC136, CCDC167, CCDC28B, CCN2, CCNB1IP1, CCNDBP1, CCNO, CCR7, CD27-AS1, CD44, CD52, CD70, CDC42EP5, CDCA2, CDCA3, CDH1, CDKN1A, CDKN3, CEACAM1, CEBPB, CENATAC, CENPU, CETN3, CFAP95, CFD, CFDP1, CHCHD3, CHD3, CHRAC1, CLCNKA, CLDN10, CLDN23, CLIC6, CLIP3, CMBL, CMKLR2, CNN1, CNTFR, CNTNAP1, COA1, COL11A1 (PMID 23300844)
- COL13A1, COL1A1, COMMD3, COQ10A, CPEB1, CPNE1, CRABP1, CRABP2, CREB5, CREBRF, CRELD1, CSE1L, CSPG4, CTHRC1, CTSL, CYB561D1, CYCS, CYP20A1, CYP26A1, CYP26B1, CYP4F22, CYSTM1, CYTOR, DANCR, DBNDD2, DCXR, DDB2, DDIT3, DDX23, DDX25, DDX28, DDX46, DDX50, DEF8, DEPDC1B, DEPP1, DET1, DFFA, DHCR24, DHRS4-AS1, DIAPH2, DKK3, DLAT, DLGAP5, DLK1, DLL1, DLL3, DNAJB2, DNAJC27, DNASE2, DPAGT1, DRAM1, DUSP10, DUSP13B, DUSP22, DUSP3, DUSP5, DYNC2LI1, DYNLT5, EBI3, ECHDC2, EEF1A2, EFEMP2, EFHD1, EFNA1, EFNB3, EFR3B, EGR1, ELF3, ELF4, EMC8, EMG1, EML3, EMP3, ENO2, ENO3, ENSA, ERC1, ERMP1, ERVK-6, EXOSC5, F12, FABP3, FAM107A, FAM120B, FAM131A, FAM162B, FAM167A, FAM181B, FAM43B, FANCC, FARS2, FAXDC2, FBLN2, FBXL20, FBXO22, FCER2, FDFT1, FERMT1, FGD5, FILIP1, FNDC5, FNIP1, FOXD2, FOXI2, FOXO4, FRMD8, FUCA1, FXYD5, FXYD6, GABPB1, GADD45A, GADD45B, GALT, GARIN1B, GATA5, GDF15, GDF3, GEMIN8, GET1, GLIPR1L1, GNG7, GPC4, GPC6, GPER1, GPM6B, GPX1, GRHL3, GSTA4, GSTO1, GSTO2, GTF2E2, H2BC5, HCFC1R1, HCP5, HDDC3, HDHD3, HELZ2, HERC5, HES4, HESX1, HEXB, HEY2, HINT2, HMGB1, HMGB2, HMGCR, HMGN2, HNRNPA2B1, HORMAD1 (PMID 23300844)
- HRC, HRK, HSD17B14, HSPA12A, HSPB8, HSPBAP1, HTR3A, ID3, IDE, IDI1, IDO1, IFI27L2, IFI6, IFITM1, IFITM2, IFNLR1, IFT25, IGSF11, IGSF3, IL10RB, IL11RA, IL20RB, IL27RA, IL32, ING1, INHBE, INKA2, INPP1, INPP5D, INPP5J, IRX3, IRX6, ISG15, ISG20, ISYNA1, ITGA3, ITGA5, ITGAX, NMRK2, ITGB5, ITPR3, JUN, KANK4, KBTBD7, KCNA5, KCND2, KCNJ4, KCNJ8, KDELR3, KIAA0930, KIF11, KIFAP3, KLF2, KLF6, KLF9, KLHDC8B, KLHL12, KLHL24, KLHL36, KLHL5, KLHL7, KLK6, KPNA2, KYAT1, LACTB, LAD1, LAG3, LAMA5, LAMTOR2, LANCL2, LAPTM4B, LARP6, LCAT, LCMT2, LDHD, LEFTY1, LFNG, LGALS1, LGI1, LHX2, LINC00173, LINC00623, LIX1L, LMO2, LRRC26, LRRC28, LRRC42, LRRC58, LTA4H, LTBP4, LYPD1, LYPLAL1, LZTS1, MAN2B2, MANBA, MAOA, MAP1LC3A, MAP1LC3C, MAP3K6, MAP3K8, MAP4K1, MAP4K2, MAP7, MBNL3, MCOLN2, MED27, MEIOB, MERTK, METTL17, METTL25, MFNG, MGAT3, MGAT4C, MGST2, MICA, MIF4GD, MILIP, MKNK1, MKNK2, MLKL, MLXIPL, MMD, MOB3C, MOSPD2, MPZL2, MRI1, MSMO1, MSRA, MT1A, MT1F, MT1H, MT1IP, MT2A, MTFR1, MTHFD1, MTHFD1L, MTIF3, MTMR11, MTURN, MXI1, MYH11, MYL6B, MYPOP, MYRFL, N4BP2L1, NAGPA, NDEL1, NDFIP2, NDNF, NDRG1 (PMID 23300844)
- NDRG4, NECTIN1, NELL2, NFE2, NFIL3, NFKB1, NFKBIZ, NHLRC3, NKD2, NMRK1, NOD1, NPC2, NPRL2, NPTX1, NPTX2, NR1H3, NRN1L, NSUN7, NT5DC3, NTF3, NUB1, NUDT14, NUDT18, NUDT7, NYNRIN, OCEL1, OCIAD2, ODAD3, OLIG2, OMA1, OPRL1, OPTN, OR2A9P, OSBP2, OSBPL10, OSBPL2, OSBPL6, OTOF, P4HA2, PACSIN2, PALLD, PALS2, PAMR1, PAPLN, PAQR3, PCK2, PDE4B, PDGFRA, PDLIM1, PDLIM3, PDYN, PEF1, PFAS, PFKFB4, PHLDA1, PHPT1, PHYH, PIGW, PINK1, PKD1L2, PKDCC, PKIG, PLA2G2A, PLAAT3, PLAAT4, PLAU, PLCG2, PLEKHA2, PLEKHB1, PLEKHG4, PLIN2, PLIN3, PMAIP1, PMEL, PMM1, PMP22, PNCK, PNKD, PNMA2, PNMA8A, POLDIP2, POLR2L, POLR3B, POLR3GL, PPARG, PPIC, PPP1R11, PPP1R14A, PPP1R15A, PPP1R18, PPP2R2B, PPP3CC, PRDM1, PRDX5, PRKCB, PRKCD, PROCR, PROS1, PRPH, PRR13, PRR5L, PSMD12, PSME1, PTGR1, PTGS1, PTPDC1, PTTG1, PYROXD1, PYY, RAB11FIP1, RAB23, RAB3IL1, RAB7A, RAC2, RALB, RALGDS, RAPGEFL1, RASD2, RASGRP2, RASL10A, RASL11B, RASL12, RBM15B, RBPJ, RCAN1, RCCD1, RDM1, REEP6, RENBP, RFESD, RGCC, RGL1, RGS10, RGS20, RHOC, RHOU, RILPL1, RIMS3, RIPOR1, RIPPLY3, RIT2, RND2, RNF14, RNF39, RNU4-2, RNVU1-18, RNVU1-7, RPL23AP53, RPL29, RPP25L (PMID 23300844)
- RPS27L, RPS6KA2, RPUSD3, RRAGD, RRAS, RRAS2, RRP12, RUNX3, S100A10, S100A11, S100A13, S100A4, S1PR5, SAMM50, SAPCD2, SAT1, SCARA5, SCARB2, SCG2, SCNN1A, SCRN1, SDHAF4, SEC22A, SECISBP2, SECISBP2L, SEPHS1, SEPHS2, SEPTIN3, SEPTIN4, SERTAD1, SERTAD4, SESN1, SETD1A, SETDB2, SGSM1, SH2D3C, SHD, SHE, SHFL, SHISA2, SHISA3, SIDT2, SIL1, SIPA1L2, SIRT4, SKIL, SLC13A3, SLC13A5, SLC16A3, SLC22A3, SLC27A1, SLC29A4P1, SLC30A1, SLC35A1, SLC3A2, SLC67A1, SLC7A10, SLC7A14, SLC7A5, SLC8A2, SMAGP, SMARCAL1, SMCO4, SMIM14, SMUG1, SMYD3, SNAP91, SNCA, SNORD3A, SNORD3C, SOCS2, SORBS3, SOX11, SOX18, SOX21, SPATA17, SPATA18, SPATA20, SPATA7, SPIDR, SPINT2, SPOCD1, SQSTM1, SRPX, SSH3, SSPOP, STAG1, STARD8, STC2, STK11IP, STMN2, STMN4, STX3, SUGP2, SULF2, SULT2B1, SUMF2, SUPT4H1, SWT1, SYNCRIP, SYNGR1, SYT13, SYT7, TAC3, TACC1, TAGLN, TAGLN3, TAP1, TARDBP, TCEA2, TCEAL2, TCERG1L, TCF4, TDRD3, TDRD5, TDRD7, TFAP2C, THBS4, TIE1, TIMM23, TIMP4, TINF2, TJP2, TJP3, TLCD5, TM2D1, TM4SF18, TMC6, TMED3, TMEM132D, TMEM144, TMEM208, TMEM222, TMEM31, TMEM35B, TMEM42, TMEM44, TMEM54, TMEM91, TMT1A, TNC, TNFRSF10B, TNFRSF1B, TNNI3, TOP2A, TOX2, TOX3, TP53TG3, TPD52L1, TPM3 (PMID 23300844)
- TPP1, TRAF3IP2, TRIB3, TRIM22, TRIM4, TRIM68, TRMT5, TSC1, TSC22D3, TSPAN31, TSPAN7, TSPO, TTC23, TTC3, TUBG1, TUBG2, TWNK, TXNIP, TYMS, UBE2L6, UGP2, UPK1A, UQCC2, VASH1, VAT1L, VCAN, VWF, WDR33, WDR54, WDSUB1, WFDC2, WLS, XRCC5, YPEL5, ZBTB34, ZBTB46, ZC3H4, ZCCHC12, ZDHHC16, ZDHHC19, ZFAND2B, ZMAT3, ZMYM6, ZNF197, NOAZFP, ZNF337, ZNF34, ZNF467, ZNF597, ZNF702P, ZNF792, ZNF823, ZNF827, ZSCAN2 (PMID 23300844)
- ABCB9, ALS2CL, BEND5, DNAI3, DNAJB9, FAS, IL17RB, PIDD1, PLEC, RUNX2, SETX, TIMM17B, YEATS2 (PMID 25596134)
- CYP51A1, DHCR7, HMGCS1, MVD (PMID 27594783)
- CD63, LAMB3 (PMID 20216102)
- CLTC, SFN (PMID 25450742)
- CSTA (PMID 27825931)
- ERCC1 (PMID 21750216)
- NAT10 (PMID 35877022)

Cisplatin results in increased expression of protein:
- AKT2, CASP3, CASP8, CASP9, CDC40, CDKL5, CFHR1, CIDEB, ELMO2, HNRNPA1, NUDT1, PARD6A, PFKFB4, PPIE, PPP1R17, RPL21, RPS4Y2, SNAP29, SNRPA, STYX, TANK, TLR2, UGDH (PMID 16803524)
- ANXA1, GAPDH, HSPA8, PPIA, SET, STMN1, TPI1, TUBA1A (PMID 21924258)
- BUB3, HNRNPH1, KHSRP, NME1, PSPC1, RANBP1, RUVBL2, TRMT44 (PMID 20540955)
- CD44, CDH2, EPCAM, KIT, NANOG, PROM1, VIM (PMID 21618587)
- CDKN1B, DDIT4, DICER1, PARP1, PARP2, YES1 (PMID 21274007)
- DAD1, EMP3, FASTK, NOD1, TNFRSF11A, TNFRSF18 (PMID 21278888)
- DDC, HTR2A, MAOA, TPH1 (PMID 34560070)
- MRE11, NBN, NQO1, RAD51 (PMID 26723870)
- ABCG2, CKLF, IL1B (PMID 32918990)
- ADRM1, DDIT3, NFYA (PMID 20959455)
- ALDH1A1, FTL, KLF4 (PMID 33969609)
- CALB1, HAVCR1, TIMP1 (PMID 23287709)
- CASP1, NLRP3, PYCARD (PMID 34423507)
- CXCL8, MMP1, MMP13 (PMID 37497868)
- PRDX1, SOD1, SOD2 (PMID 25450742)
- ATG3, ATG5 (PMID 24817946)
- BCL2, BCL2L1 (PMID 17619073)
- BRCA1, CASP2 (PMID 20623183)
- BTG2, TP53BP1 (PMID 27358234)
- CDK2, CDK4 (PMID 32562082)
- CDKN2A, MDM2 (PMID 16797627)
- CITED2, DYRK2 (PMID 21660965)
- CTNNB1, POU5F1 (PMID 20074550)
- FAS, FASLG (PMID 16957513)
- HES1, NOTCH1 (PMID 32856486)
- LCN2, MIOX (PMID 37863467)
- PTGES, PTGS2 (PMID 20844471)
- RAD23A, RAD23B (PMID 21742020)
- SLC31A1, SP1 (PMID 24132751)
- TNF, TP53 (PMID 20514524)
- TNFRSF10B, TNFSF10 (PMID 20623264)
- XPA, XPC (PMID 21696631)
- ABCB1 (PMID 15239124)
- ABCC2 (PMID 26721606)
- ABCC3 (PMID 29890265)
- ABCC4 (PMID 39182635)
- AHCY (PMID 21424131)
- AIFM2 (PMID 27392435)
- AKR1C3 (PMID 23165153)
- AREG (PMID 20726858)
- ATF4 (PMID 34533242)
- BAK1 (PMID 21052098)
- BAX (PMID 14512787)
- BBC3 (PMID 16481741)
- BECN1 (PMID 25987058)
- BIRC5 (PMID 14988404)
- CCNB1 (PMID 19548002)
- CDH1 (PMID 34687144)
- CDKN1A (PMID 12740909)
- CYCS (PMID 36070022)
- CYP3A4 (PMID 15650019)
- CYP4A11 (PMID 26558470)
- ERCC1 (PMID 21315089)
- ERCC4 (PMID 21996734)
- FOS (PMID 16082193)
- FXN (PMID 23418481)
- GADD45A (PMID 19003803)
- GJA1 (PMID 34785303)
- GLB1 (PMID 33491125)
- GPT (PMID 28073184)
- H2AX (PMID 21500194)
- HIF1A (PMID 21674241)
- HMOX1 (PMID 26260164)
- HSPA5 (PMID 16357177)
- HTRA2 (PMID 15863139)
- JUN (PMID 19383537)
- LGALS3 (PMID 21821001)
- MAP1LC3B (PMID 31306688)
- MAPK3 (PMID 20309937)
- MMUT (PMID 19199343)
- NCOA4 (PMID 39353481)
- NFKBIA (PMID 32762018)
- NOS2 (PMID 29471006)
- NOX4 (PMID 31153982)
- NPM1 (PMID 19818359)
- PMAIP1 (PMID 18176112)
- POU2F2 (PMID 30452898)
- PRL (PMID 8312290)
- PRMT1 (PMID 37700640)
- RRM2B (PMID 21875941)
- SLC31A2 (PMID 20194531)
- SQSTM1 (PMID 21184746)
- SRSF2 (PMID 21157427)
- TFAP2A (PMID 16204029)
- THAP5 (PMID 21110952)
- TMEM205 (PMID 20589834)
- TP53 (PMID 12082016)
- TP73 (PMID 17076661)
- VWF (PMID 16301596)
- YY1 (PMID 39368342)

Cisplatin results in decreased expression of protein:
- AKR1B1, ARHGEF6, GCNT1, MAD2L2, PCNA, PMPCA, PPP3CB, SERPINB4, TNFAIP3, USP14 (PMID 16803524)
- DDX39A, HNRNPC, LMNA, LMNB1, MSN, PHGDH, RBM17, RFC5, UBB, YARS1 (PMID 20540955)
- AIFM1, CYCS, NDUFB6, PARK7, UQCRC1 (PMID 25450742)
- ANXA5, P4HB, SFN, VIM (PMID 21924258)
- CREBBP, EP300, HIF1A, VEGFA (PMID 17498666)
- MKI67, XRCC4, XRCC6 (PMID 39461470)
- MMP2, MMP9, TXN (PMID 30396169)
- ABCB11, NR1H4 (PMID 39368342)
- ATG5, ATG7 (PMID 28408137)
- BIRC3, PTK2 (PMID 16391810)
- CAPN1, CAPN2 (PMID 35525317)
- CCNA2, CCNE1 (PMID 32562082)
- CCND1, CDK4 (PMID 20195699)
- CDKN1A, CFLAR (PMID 14601052)
- CDKN2A, MYC (PMID 16797627)
- CLOCK, KAT5 (PMID 21157427)
- CTNNB1, SNAI1 (PMID 34687144)
- GPX4, SLC7A11 (PMID 34785303)
- IREB2, TFRC (PMID 33969609)
- SLC22A6, SLC22A8 (PMID 39182635)
- ABCB1 (PMID 25987058)
- AKT1 (PMID 21266360)
- BCL2 (PMID 10891529)
- BCL2L1 (PMID 17399942)
- BECN1 (PMID 24799992)
- BIRC5 (PMID 20674069)
- CASP3 (PMID 32762018)
- CASP9 (PMID 29962303)
- CD59 (PMID 24798381)
- CHEK1 (PMID 12740909)
- CYP3A4 (PMID 26721606)
- DUSP6 (PMID 21996734)
- FABP1 (PMID 18368030)
- MGMT (PMID 16043385)
- MSH2 (PMID 21696631)
- MTOR (PMID 26201060)
- NFE2L2 (PMID 39053794)
- PPARG (PMID 27417252)
- PROC (PMID 10475134)
- PROM1 (PMID 21788103)
- PTGS2 (PMID 26586936)
- RAD51 (PMID 37802411)
- RELA (PMID 19003803)
- SIRT1 (PMID 37497868)
- SLC22A5 (PMID 19736245)
- SLC31A1 (PMID 19147760)
- SOD1 (PMID 27722009)
- SQSTM1 (PMID 25979647)
- XIAP (PMID 15863139)

Cisplatin results in increased phosphorylation of protein:
- EGFR, ERBB3 (PMID 20726858)
- EIF4B, RPS6KA1 (PMID 21742020)
- H2AX, TP53 (PMID 20145152)
- MAP2K1, MAP2K2 (PMID 21444628)
- MAPK1, MAPK3 (PMID 15843040)
- ATR (PMID 37802411)
- CDK1 (PMID 20195699)
- CDK2 (PMID 21592546)
- CDKN1A (PMID 21750216)
- CHEK1 (PMID 20623183)
- CHEK2 (PMID 21285353)
- EIF2AK3 (PMID 34533242)
- EIF2S1 (PMID 26338418)
- EIF4E (PMID 25923732)
- JUN (PMID 12663670)
- MAPK14 (PMID 37087747)
- MAPK8 (PMID 30550853)
- MTOR (PMID 20935474)
- NFKBIA (PMID 29471006)
- RELA (PMID 21737676)
- SRSF2 (PMID 21157427)
- STAT3 (PMID 34560070)
- TP63 (PMID 20959455)

Cisplatin results in increased activity of protein:
- ATR, CHEK1, CHEK2 (PMID 21324906)
- MAPK1, MAPK3 (PMID 20106947)
- MMP2, MMP9 (PMID 21618587)
- BID (PMID 21052098)
- CAPN2 (PMID 21368866)
- CASP3 (PMID 10663630)
- CASP4 (PMID 16357177)
- CASP7 (PMID 20654585)
- CASP8 (PMID 16009487)
- CASP9 (PMID 12565868)
- HIPK2 (PMID 20573984)
- HSF1 (PMID 34170685)
- NR1I2 (PMID 15650019)
- PARP1 (PMID 18468580)
- PTEN (PMID 11707646)
- TNFSF10 (PMID 16638878)
- TP73 (PMID 14678968)
- TYMS (PMID 16568373)

Cisplatin results in increased expression of:
- MIR185, MIR297, MIR323B, MIR574, MIR630, MIR760 (PMID 21274007)
- CDKN1A, TP53 (PMID 15496615)
- AMBRA1 (PMID 26763392)
- CST3 (PMID 22525860)
- FAS (PMID 16166447)
- KCNH2 (PMID 22020779)
- MIR375 (PMID 37987512)
- MTUS1 (PMID 22025929)
- RELA (PMID 17021654)
- VNN1 (PMID 27317936)

Cisplatin affects the localization of protein:
- ANXA4, ATP7A (PMID 24150977)
- BAX, CYCS (PMID 16009487)
- MLH1, PMS2 (PMID 21064154)
- SRPK1, SRPK2 (PMID 21157427)
- HIF1A (PMID 17066447)
- NFE2L2 (PMID 29471006)
- RELA (PMID 30452898)
- SLC31A2 (PMID 20194531)
- TP53 (PMID 21858171)

Cisplatin results in decreased activity of protein:
- TXNRD1, TXNRD2 (PMID 21172426)
- BRCA1 (PMID 20878461)
- CAT (PMID 15930895)
- CCNB1 (PMID 21592546)
- DPYD (PMID 16568373)
- GSR (PMID 22271272)
- HIF1A (PMID 17498666)
- MGMT (PMID 15015788)
- MMP2 (PMID 31303961)
- PARP1 (PMID 21370912)
- STAT3 (PMID 20106947)

Cisplatin results in decreased expression of:
- MIR18B, MIR22, MIR29C, MIR98 (PMID 21274007)
- ABCC2, SLC22A3 (PMID 21905038)
- CD274, PDCD1LG2 (PMID 21765211)
- BCL2 (PMID 23287709)
- IL18 (PMID 17021654)
- MMP9 (PMID 21789004)

Cisplatin results in decreased phosphorylation of protein:
- EIF4EBP1, MTOR (PMID 18058806)
- MAPK1, MAPK3 (PMID 23956100)
- AKT1 (PMID 14755253)
- FOXO3 (PMID 21092744)
- GSK3A (PMID 21821001)
- GSK3B (PMID 21603599)
- MET (PMID 20661229)
- STAT6 (PMID 21765211)
- TP53 (PMID 15854392)

Cisplatin results in increased cleavage of protein:
- BAK1, BAX, GSDME (PMID 35525317)
- CASP3, CASP9, PARP1 (PMID 15496615)
- BID (PMID 21750178)
- CASP2 (PMID 10663630)
- CASP8 (PMID 17021654)
- SPTAN1 (PMID 21516125)

Cisplatin affects the activity of protein:
- AHR, ATF4, HIF1A, NFE2L2, PPARG, TP53, XBP1 (PMID 25596134)
- MAPK1, MAPK3 (PMID 21107699)

Cisplatin results in increased expression of protein modified form:
- ATM (PMID 21184746)
- CASP3 (PMID 20798217)
- CASP9 (PMID 33554279)
- H2AX (PMID 22659117)
- MAP1LC3B (PMID 30365942)
- PARP1 (PMID 31101655)
- TP53 (PMID 21274007)
- YAP1 (PMID 21214929)

Cisplatin affects the expression of protein:
- BAX, BCL2, ERCC1 (PMID 24799992)
- CDKN1A, CDKN1B (PMID 32562082)
- SQSTM1 (PMID 34423507)
- XIAP (PMID 18071906)

Cisplatin results in increased localization of protein:
- NFKB1, RELA (PMID 20959455)
- BAX (PMID 20654585)
- PLK1 (PMID 20655883)
- TNFRSF10A (PMID 21037225)
- TP53 (PMID 21109480)

Cisplatin results in increased degradation of protein:
- BCL2L1, MCL1 (PMID 21821001)
- HIF1A (PMID 17498666)
- NOS2 (PMID 20959455)
- SLC31A1 (PMID 17108132)
- TRAP1 (PMID 17853063)

Cisplatin binds to protein:
- A2M, ALB, TF (PMID 16773208)
- ATOX1 (PMID 24469739)
- YY1 (PMID 39368342)

Cisplatin results in increased secretion of protein:
- IL1B, TNF (PMID 34560070)
- HMGB1 (PMID 25806124)
- IL19 (PMID 24714768)
- LDHA (PMID 37660997)

Cisplatin results in increased acetylation of protein:
- APEX1 (PMID 20856196)
- E2F1 (PMID 21157427)
- TP53 (PMID 21532991)

Cisplatin results in decreased degradation of protein:
- TYMP, TYMS (PMID 21444628)
- SLC31A2 (PMID 20194531)

Cisplatin results in decreased expression of protein modified form:
- AKT1 (PMID 21266360)
- TP73 (PMID 21516125)

Cisplatin affects the phosphorylation of protein:
- CDK1 (PMID 32562082)
- MTOR (PMID 24799992)

Cisplatin affects the splicing of mRNA:
- FAS (PMID 20540955)
- HRAS (PMID 23613995)

Cisplatin results in increased ubiquitination of protein:
- FANCD2 (PMID 21324906)

Cisplatin analog affects the localization of protein:
- FBL (PMID 10942594)

Cisplatin results in decreased susceptibility to protein:
- HIF1A (PMID 17066447)

Cisplatin results in decreased secretion of protein:
- LCN2 (PMID 27888128)

Cisplatin results in increased lipidation of protein:
- MAP1LC3B (PMID 36070022)

Cisplatin affects the expression of mRNA mutant form:
- MMUT (PMID 19427250)

Cisplatin affects the expression of protein mutant form:
- MMUT (PMID 19427250)

Cisplatin results in increased methylation of gene:
- NNT (PMID 36336710)

Cisplatin affects the cleavage of protein:
- RAD51 (PMID 36425765)

Cisplatin results in increased sumoylation of protein:
- SLC7A11 (PMID 37987512)

Cisplatin results in decreased acetylation of protein:
- SRSF2 (PMID 21157427)

Cisplatin results in increased susceptibility to protein:
- TNFSF10 (PMID 20856198)
